# mmu-miR-101b-3p

Organism: Mus musculus
Source: miRTarBase
Content: experimentally tested microRNA to target interactions; genes are those of the organism named

Repressed targets with strong evidence (4):
- Stc1 (stanniocalcin 1): Luciferase reporter assay, qRT-PCR, Western blot (site AATAGCTGAAAACTAATGTACTGTACAT, AAAAGCTAACATCTTTACGTACTGTAACT); PMID 19169275
- Atxn1 (ataxin 1): Luciferase reporter assay, qRT-PCR, Western blot (site TTGGTCTCTCATTCAACAAGTACTGTATCT, TTTTGTCTTTGAACTCTAGTACTGTTTATA); PMID 19169275
- mt-Co2 (cytochrome c oxidase II, mitochondrial): Luciferase reporter assay, qRT-PCR, Western blot (site GUACUGUA, CAUGACA); PMID 26371058
- Prkaa1 (protein kinase, AMP-activated, alpha 1 catalytic subunit): Luciferase reporter assay, qRT-PCR, Western blot (site ACAGAAAAGUACUGUAUACA, ACAGAAAAGCUAUAGUUACA); PMID 28202389

Weak evidence from HITS-CLIP, PMID 21258322 (2):
Dnajb4 Ptp4a3

Weak evidence from HITS-CLIP, PMID 23142080 (3):
- Lrig2 (leucine-rich repeats and immunoglobulin-like domains 2)
- Ca10 (carbonic anhydrase 10)
- B3gnt5 (UDP-GlcNAc:betaGal beta-1,3-N-acetylglucosaminyltransferase 5)

Weak evidence from HITS-CLIP, PMID 23597149 (2):
- Cebpa (CCAAT/enhancer binding protein alpha)
- Wars2 (tryptophanyl tRNA synthetase 2 (mitochondrial))

Weak evidence from HITS-CLIP, PMID 25083871 (11):
- Bend4 (BEN domain containing 4)
- Bsn (bassoon)
- Cdc42ep3 (CDC42 effector protein 3)
- Chml (choroideremia-like)
- Gse1 (genetic suppressor element 1, coiled-coil protein)
- Hdgfl3 (HDGF like 3)
- Hif1a (hypoxia inducible factor 1, alpha subunit)
- Mapre1 (microtubule-associated protein, RP/EB family, member 1)
- Msi2 (musashi RNA-binding protein 2)
- Rcor3 (REST corepressor 3)
- Zfp329 (zinc finger protein 329)

Weak evidence from HITS-CLIP, PMID 26203562 (1):
- Map7d1 (MAP7 domain containing 1)
